# T-box(His) regulon

Organism: Clostridium hiranonis DSM 13275
Source: RegPrecise 3
Regulator type: RNA regulatory element
Size: 3 genes in 1 operons
Method: comparative genomics reconstruction; positions are relative to the first gene's start codon

Regulated operons:
- hisX-hisY-hisZ. Element: ATAAAGCGAAGAAGA... at -406 (score 121.2). Genes: hisX (CLOHIR_00267): Histidine ABC transporter, histidine-binding protein (TC 3.A.1); hisY (CLOHIR_00268): Histidine ABC transporter, permease protein; hisZ (CLOHIR_00269): Histidine ABC transporter, ATP-binding protein.

Biological process: Amino acid metabolism
Effector: His-tRNA
Regulator family: RF00230
Regulog: T-box(His) - Clostridiaceae
